Regulated entity: FGF19
Type: protein
Organism: Homo sapiens
Identifier: O95750
Protein name: Fibroblast growth factor 19

Curated causal relations that act on it:
- ATF4 (Cyclic AMP-dependent transcription factor ATF-4) increases the expression of FGF19 by transcriptional regulation.
  Evidence (PMID 23205607; Homo sapiens, CACO-2 cell): Reporter gene analyses using the 5'-promoter region of FGF19 revealed that a functional AARE (amino-acid-response element) was localized in this region, and this site was responsible for inducing its transcription through ATF4 (activating transcription factor 4), which is activated in response to ER stress